MNXR193914: reaction in the MetaNetX namespace

Reaction: NADH + an [acetoin dehydrogenase E2 protein] N6-lipoyl-L-lysine + H(+) = an [acetoin dehydrogenase E2 protein] N6-dihydrolipoyl-L-lysine + NAD(+)
Mass and charge balanced.
Compounds:
- NADH (MNXM10; chebi:57945), C21H27N7O14P2, charge -2, SMILES NC(=O)C1=CN([C@@H]2O[C@H](COP(=O)([O-])OP(=O)([O-])OC[C@H]3O[C@@H](N4C=NC5=C4N=CN=C5N)[C@H](O)[C@@H]3O)[C@@H](O)[C@H]2O)C=CC1
- an [acetoin dehydrogenase E2 protein] N6-lipoyl-L-lysine (MNXM1133952; metacycM:Acetoin-Dehydrogenase-E2-Lipoate), C15H26N2O2S2*2, charge 0, SMILES [*]CC(=O)C(CCCCNC(=O)CCCC[C@H]1CCSS1)N[*]
- H(+) (MNXM1; mnx:PROTON), H, charge 1, SMILES [H+]
- an [acetoin dehydrogenase E2 protein] N6-dihydrolipoyl-L-lysine (MNXM1133951; metacycM:Acetoin-Dehydrogenase-E2-Dihydrolipoate), C15H28N2O2S2*2, charge 0, SMILES [*]CC(=O)C(CCCCNC(=O)CCCCC(S)CCS)N[*]
- NAD(+) (MNXM8; chebi:57540), C21H26N7O14P2, charge -1, SMILES NC(=O)C1=CC=C[N+]([C@@H]2O[C@H](COP(=O)([O-])OP(=O)([O-])OC[C@H]3O[C@@H](N4C=NC5=C4N=CN=C5N)[C@H](O)[C@@H]3O)[C@@H](O)[C@H]2O)=C1

The same reaction in each source database:
- MetaCyc RXN-22437: an [acetoin dehydrogenase E2 protein] N6-dihydrolipoyl-L-lysine + NAD+ => an [acetoin dehydrogenase E2 protein] N6-lipoyl-L-lysine + NADH + H+
